Acetyl-CoA biosynthesis in Rhodopseudomonas palustris (strain TIE-1)

Class: Metabolic intermediate biosynthesis

Sub-pathway: acetyl-CoA from acetate
Step 1 of 2: Acetate kinase, gene ackA (Rpal_5046), UniProt B3QA57, EC 2.7.2.1
  acetate + ATP = acetyl phosphate + ADP [RHEA:11352]
  Cofactors: Mg(2+), Mn(2+)
  Location: Cytoplasm
  Function: Catalyzes the formation of acetyl phosphate from acetate and ATP. Can also catalyze the reverse reaction.
  Evidence for the pathway: by sequence model
